A lipid-related gene of Saccharomyces cerevisiae S288c (LIPID MAPS Proteome Database).

EC Number: 5.3.3.2
Catalytic Activity: Isopentenyl diphosphate = dimethylallyl diphosphate.
Cofactor: Name=Mg(2+); Xref=ChEBI:CHEBI:18420; Evidence= ; Note=Binds 1 Mg(2+) ion per subunit. ;
Cofactor: Name=Mg(2+); Xref=ChEBI:CHEBI:18420; Evidence={ECO:0000250}; Note=Binds 1 Mg(2+) ion per subunit. {ECO:0000250};
Function: Catalyzes the 1,3-allylic rearrangement of the homoallylic substrate isopentenyl (IPP) to its highly electrophilic allylic isomer, dimethylallyl diphosphate (DMAPP).
Pathway: Isoprenoid biosynthesis; dimethylallyl diphosphate biosynthesis; dimethylallyl diphosphate from isopentenyl diphosphate: step 1/1.
Similarity: Belongs to the IPP isomerase type 1 family
Similarity: Belongs to the IPP isomerase type 1 family. {ECO:0000305}.
Similarity: Contains 1 nudix hydrolase domain
Similarity: Contains 1 nudix hydrolase domain. {ECO:0000255 PROSITE-ProRule:PRU00794}.
Subcellular Location: Cytoplasm.
KEGG pathways: Biosynthesis of secondary metabolites; C5 isoprenoid biosynthesis, mevalonate pathway; Metabolic pathways; Terpenoid backbone biosynthesis
BioCyc pathways: all-trans-farnesol biosynthesis; Y-1hexaprenyl diphosphate biosynthesis; isoprene biosynthesis II (engineered); mevalonate pathway; mevalonate pathway I; superpathway of ergosterol biosynthesis; superpathway of ergosterol biosynthesis I; superpathway of geranylgeranyldiphosphate biosynthesis I (via mevalonate); trans, trans-farnesyl diphosphate biosynthesis
Reactome pathways: Cholesterol biosynthesis; Metabolism; Metabolism of lipids and lipoproteins
GO function: hydrolase activity (IEA); isopentenyl-diphosphate delta-isomerase activity (IDA); metal ion binding (IEA)
GO process: dimethylallyl diphosphate biosynthetic process (IEA); farnesyl diphosphate biosynthetic process (IDA); sterol biosynthetic process (IEA)
GO component: cytoplasm (IEA)
Domains: Isopentenyl-diphosphate delta-isomerase, type 1; NUDIX hydrolase domain; NUDIX hydrolase domain-like

The entry described above is IDI1, isopentenyl-diphosphate delta-isomerase IDI1 (Saccharomyces cerevisiae S288c).